Pathway: polypeptide chain elongation
Organism: Paraburkholderia xenovorans (strain LB400)

Class: Protein biosynthesis

Member: Elongation factor P, gene efp (Bxeno_A3315), UniProt Q13VN6
  Location: Cytoplasm
  Function: Involved in peptide bond synthesis. Stimulates efficient translation and peptide-bond synthesis on native or reconstituted 70S ribosomes in vitro. Probably functions indirectly by altering the affinity of the ribosome for aminoacyl-tRNA, thus increasing their reactivity as acceptors for peptidyl transferase.
  Evidence for the pathway: by sequence model
